RHEA:79231: hapalindole G dimethylallyltransferase

Enzyme classification: EC 2.5.1.159, hapalindole G dimethylallyltransferase
Equation: hapalindole U + dimethylallyl diphosphate + H(+) = ambiguine H + diphosphate
Left side:
- hapalindole U: CHEBI:141613; formula C21H24N2, charge 0; SMILES [C-]#[N+][C@@H]1[C@@H]2c3c[nH]c4cccc(c34)C(C)(C)[C@H]2CC[C@]1(C)C=C
- dimethylallyl diphosphate [prenyl diphosphate(3−)]: CHEBI:57623; formula C5H9O7P2, charge -3; SMILES CC(C)=CCOP(=O)([O-])OP(=O)([O-])[O-]
- H(+) [hydron]: CHEBI:15378; formula H, charge 1; SMILES [H+]
Right side:
- ambiguine H [ambiguine H(1+)]: CHEBI:229756; formula C26H33N2, charge 1; SMILES C#[N+][C@@H]1[C@@H]2c3c(C(C)(C)C=C)[nH]c4cccc(c34)C(C)(C)[C@H]2CC[C@]1(C)C=C
- diphosphate [diphosphate(3−)]: CHEBI:33019; formula HO7P2, charge -3; SMILES O=P([O-])([O-])OP(=O)([O-])O
Reaction SMILES (left to right): [H][C@@]12C3=CNC4=C3C(=CC=C4)C(C)(C)[C@@]1([H])CC[C@](C)(C=C)[C@@H]2[N+]#[C-].CC(C)=CCOP(=O)([O-])OP(=O)([O-])[O-].[H+]>>[H][C@@]12C3=C(C(C)(C)C=C)NC4=CC=CC(=C43)C(C)(C)[C@@]1([H])CC[C@](C)(C=C)[C@@H]2[N+]#C.O=P([O-])([O-])OP(=O)([O-])O
Status: approved, chemically balanced.
Cross-references: MetaCyc RXN-19277

Enzymes curated in Swiss-Prot (1 proteins, 1 organisms):
- Fischerella ambigua (strain UTEX 1903): ambP3, Hapalindole dimethylallyltransferase (V5TDY7; physiological direction left-to-right; experimental; PMID:26629885, PMID:29178634)

Literature: PMID:24180436
